MNXR204380: reaction in the MetaNetX namespace

Reaction: UDP (MNXM1102128) + S-carboxy ibuprofen glucuronide (MNXM1560573) + 2 H(+) (MNXM1) = UDP-alpha-D-glucuronate (MNXM1104890) + carboxyibuprofen (MNXM153165)
Mass and charge balanced.

The same reaction in each source database:
- VMH CARIBUP_SGLUhep: UDP-D-glucuronate + S-carboxy ibuprofen => UDP + S-carboxy ibuprofen glucuronide
